apo-salmochelin esterase
Rhea reaction RHEA:60416

Enzyme classification: EC 3.1.1.107, apo-salmochelin esterase
Equation: diglucosyl-enterobactin + H2O = N-(2,3-dihydroxybenzoyl)-L-seryl-[N-(C-5-[deoxy-beta-D-glucosyl]-2,3-dihydroxybenzoyl)-L-serine]2 + H(+)
Participants:
- diglucosyl-enterobactin: CHEBI:142959; formula C42H47N3O25, charge 0; SMILES O=C(N[C@H]1COC(=O)[C@@H](NC(=O)c2cc([C@@H]3O[C@H](CO)[C@@H](O)[C@H](O)[C@H]3O)cc(O)c2O)COC(=O)[C@@H](NC(=O)c2cc([C@@H]3O[C@H](CO)[C@@H](O)[C@H](O)[C@H]3O)cc(O)c2O)COC1=O)c1cccc(O)c1O
- H2O [water]: CHEBI:15377; formula H2O, charge 0; SMILES O
- N-(2,3-dihydroxybenzoyl)-L-seryl-[N-(C-5-[deoxy-beta-D-glucosyl]-2,3-dihydroxybenzoyl)-L-serine]2 [N-(2,3-dihydroxybenzoyl)-L-seryl-[N-(C-5-[deoxy-β-D-glucosyl]-2,3-dihydroxybenzoyl)-L-serine]2]: CHEBI:143022; formula C42H48N3O26, charge -1; SMILES O=C(N[C@@H](COC(=O)[C@H](COC(=O)[C@H](CO)NC(=O)c1cccc(O)c1O)NC(=O)c1cc([C@@H]2O[C@H](CO)[C@@H](O)[C@H](O)[C@H]2O)cc(O)c1O)C(=O)[O-])c1cc([C@@H]2O[C@H](CO)[C@@H](O)[C@H](O)[C@H]2O)cc(O)c1O
- H(+) [hydron]: CHEBI:15378; formula H, charge 1; SMILES [H+]
Reaction SMILES (left to right): O=C(N[C@H]1COC(=O)[C@@H](NC(=O)C2=CC=CC(O)=C2O)COC(=O)[C@@H](NC(=O)C2=C(O)C(O)=CC([C@@H]3O[C@H](CO)[C@@H](O)[C@H](O)[C@H]3O)=C2)COC1=O)C1=CC([C@@H]2O[C@H](CO)[C@@H](O)[C@H](O)[C@H]2O)=CC(O)=C1O.[H]O[H]>>O=C(N[C@@H](COC(=O)[C@H](COC(=O)[C@H](CO)NC(=O)C1=C(O)C(O)=CC=C1)NC(=O)C1=C(O)C(O)=CC([C@@H]2O[C@H](CO)[C@@H](O)[C@H](O)[C@H]2O)=C1)C(=O)[O-])C1=C(O)C(O)=CC([C@@H]2O[C@H](CO)[C@@H](O)[C@H](O)[C@H]2O)=C1.[H+]
Status: approved, chemically balanced.
Cross-references: MetaCyc RXN-20003; KEGG R12475

Enzymes curated in Swiss-Prot (1 proteins, 1 organisms):
- Escherichia coli O6:H1 (strain CFT073 / ATCC 700928 / UPEC): iroE, Apo-salmochelin esterase (A0A0H2V871; physiological direction left-to-right; experimental; PMID:16076215)

Literature: PMID:16076215
